RHEA:61056: (-)-tabersonine + reduced [NADPH--hemoprotein reductase] + O2 = lochnericine + oxidized [NADPH--hemoprotein reductase] + H2O + H(+)

Left side:
- (-)-tabersonine [tabersoninium(1+)]: CHEBI:57893; formula C21H25N2O2, charge 1; SMILES CC[C@]12C=CC[NH+]3CC[C@]4(C(=C(C(=O)OC)C1)Nc1ccccc14)[C@@H]32
- reduced [NADPH--hemoprotein reductase]: GENERIC:11964; reactive part FMNH2 (CHEBI:57618)
- O2 [dioxygen]: CHEBI:15379; formula O2, charge 0; SMILES O=O
Right side:
- lochnericine [lochnericine(1+)]: CHEBI:144374; formula C21H25N2O3, charge 1; SMILES CC[C@@]12CC(C(=O)OC)=C3Nc4ccccc4[C@@]34CC[NH+](C[C@@H]3O[C@@H]31)[C@@H]24
- oxidized [NADPH--hemoprotein reductase]: GENERIC:11965; reactive part FMN (CHEBI:58210)
- H2O [water]: CHEBI:15377; formula H2O, charge 0; SMILES O
- H(+) [hydron]: CHEBI:15378; formula H, charge 1; SMILES [H+]
Reaction SMILES (left to right): [H][C@]12[NH+]3CC=C[C@@]1(CC)C/C(C(=O)OC)=C1/NC4=CC=CC=C4[C@@]12CC3.CC1=C(C)C=C2C(=C1)NC1=C(NC(=O)NC1=O)N2C[C@H](O)[C@H](O)[C@H](O)COP(=O)([O-])[O-].O=O>>[H][C@@]12[NH+]3CC[C@@]14C1=C(C=CC=C1)N/C4=C(\C(=O)OC)C[C@]2(CC)[C@H]1O[C@H]1C3.CC1=C(C)C=C2C(=C1)/N=C1/C(=O)[N-]C(=O)N=C1N2C[C@H](O)[C@H](O)[C@H](O)COP(=O)([O-])[O-].[H]O[H].[H+]
Status: approved, chemically balanced.
Cross-references: KEGG R05866

Enzymes curated in Swiss-Prot (2 proteins, 1 organisms):
- Catharanthus roseus (Madagascar periwinkle) (Vinca rosea): TEX1, Tabersonine 6,7-epoxidase isoform 1 (A0A343URW6; physiological direction left-to-right; experimental; PMID:29934299, PMID:31009114); TEX2, Tabersonine 6,7-epoxidase isoform 2 (A0A343URW7; physiological direction left-to-right; experimental; PMID:29934299, PMID:31009114)

Literature: PMID:29934299, PMID:31009114
